Candidate Homo sapiens genes, from OCR of the figure and alias matching: CYP46A1, CYP27A1, CH25H, FGF19, CYP39A1, CYP7B1, CYP8B1, MICE, S1PR2
Candidate Mus musculus genes, from OCR of the figure and alias matching: Cyp46a1, Cyp27a1, Ch25h, Gh, Cyp39a1, Cyp7b1, Cyp8b1, Cyp2c70, S1pr2, Lce1l

Caption: In the liver, the classic bile acid synthesis pathway is initiated by cholesterol 7α-hydroxylase (CYP7A1) to synthesize cholic acid (CA), which requires sterol 12α-hydroxylase (CYP8B1), and chenodeoxycholic acid (CDCA). Mitochondrial sterol 27-hydroxylase (CYP27A1) oxidizes the steroid side chain, followed by peroxisomal β-oxidation to cleave a 3-C unit to form C24-bile acids. The alternative bile acid synthesis pathway is initiated by CYP27A1, followed by a non-specific oxysterol 7α-hydroxylase (CYP7B1) to synthesize both CA and CDCA in hepatocytes. CYP27A1 is also expressed in macrophages and many extrahepatic tissues for synthesis of steroid intermediates, which can be used for synthesis of bile acids in hepatocytes. In the brain, cholesterol is oxidized to 24-hydroxycholesterol by sterol 24-hydroxylase (CYP46A1), followed by a brain-specific sterol 7α-hydroxylase (CYP39A1). Cholesterol also can be hydroxylated to 25-hydroxycholesterol by cholesterol 25-hydroxylase (CH25H). These oxidized steroid intermediates formed in extrahepatic tissues can be transported to hepatocytes for synthesis of bile acids. In the brain, growth hormone-Stat5 signaling may activate G protein–coupled bile acid receptor-1 (Gpbar-1, also known as TGR5) to regulate expression of CYP7B1, a male-predominant enzyme. In mice, CDCA is converted to 6β-hydroxylated bile acids, α-muricholic acid (MCA) and β-MCA by Cyp2c70. Bile acids are conjugated to the amino acids taurine or glycine for secretion into bile via bile salt export pump (BSEP). In the ileum, TCA and TDCA are taken up into enterocytes via apical bile salt transporter (ASBT). In the colon, bile acids are de-conjugated by bacterial bile salt hydrolase (BSH) and are 7α-dehydroxylated by bacterial 7α-dehydroxylase to form deoxycholic acid (DCA) and lithocholic acid (LCA). Conjugated bile acids are secreted into portal blood via organic solute transporter α/β (OSTα/OSTβ) and circulated back to hepatocytes via Na-taurocholate co-transport peptide (NTCP) to inhibit bile acid synthesis. The enterohepatic circulation of bile acids is very efficient; approximately 95% bile acids are recovered and the approximately 5% bile acids that are lost in feces are replenished by de novo bile acid synthesis. Two mechanisms have been proposed to inhibit CYP7A1 and CYP8B1 gene transcription. In the liver, CDCA activates FXR to induce small heterodimer partner (SHP), which represses trans-activation of the CYP7A1 and CYP8B1 genes. In the intestine, CDCA activates FXR to induce fibroblast growth factor 15 (FGF15, or human orthologue FGF19), which is circulated to the liver to activate hepatic FGF receptor 4/Klotho signaling to inhibit CYP7A1/ CYP8B1 gene transcription via ERK1/2/cJun of the mitogen-activated protein kinase (MAPK) pathway. In the liver, TCA-activated sphingosine-1-phosphate receptor 2 (S1PR2) signaling may activate the ERK1/2 pathway to modulate CYP7A1/CYP8B1 activity. In the intestinal L cells, TLCA activates TGR5 to increase cAMP and stimulate GLP-1 secretion. GLP-1 stimulates insulin secretion from β cells to improve insulin sensitivity.
Paper: Recent advances in understanding bile acid homeostasis. John YL Chiang. F1000Res. 2017;6:2029. PMC5698910, F1
Pathway figure: Bile acid synthesis, signaling, and regulation in human liver
